Organism: Bos taurus
Type: enzyme
EC: 2.5.1.-, 1.11.1.-, 4.4.1.20
General function: Involved in glutathione transferase activity
Specific function: Also functions as a glutathione peroxidase.

## Associated metabolites
Glutathione

Protein: Microsomal glutathione S-transferase 3 (gene MGST3, UniProt Q3T100, BMDBP01257)